Ortholog: polysaccharide biosynthesis protein PelA
KEGG ortholog K21006
Symbol: pelA

[Pathways]
Biofilm formation - Pseudomonas aeruginosa (map02025)

[Genes in model organisms]
Pseudomonas aeruginosa PAO1: pelA

[Cross-references]
COG: COG3868

[References]
Friedman L and Kolter R. Genes involved in matrix formation in Pseudomonas aeruginosa PA14 biofilms. Mol Microbiol 51:675-90 (2004) doi:10.1046/j.1365-2958.2003.03877.x
